Relations of Homo sapiens LINC02193 in Comparative Toxicogenomics Database, through Pathway Commons

LINC02193 is affected by sodium arsenite [PMID 34032870].